Reaction: trans-L-3-Hydroxyproline <-> H2O + delta1-Pyrroline 2-carboxylate (SABIO-RK)

Agrobacterium tumefaciens: trans-L-3-hydroxyproline dehydratase (EC 4.2.1.77), Atu4684 (A9CH01). Source: Prediction and characterization of enzymatic activities guided by sequence similarity and genome neighborhood networks (PMID 24980702).
  - trans-L-3-Hydroxyproline => delta1-Pyrroline 2-carboxylate + H2O; recombinant; pH 8, 25 °C; Km(trans-L-3-Hydroxyproline) 0.0042 ± 0.0008 M, kcat/Km(trans-L-3-Hydroxyproline) 6300 M^-1 s^-1, kcat 27 ± 1 s^-1
Agrobacterium vitis: trans-L-3-hydroxyproline dehydratase (EC 4.2.1.77), Avi_7022 (B9K4G4). Source: Prediction and characterization of enzymatic activities guided by sequence similarity and genome neighborhood networks (PMID 24980702).
  - trans-L-3-Hydroxyproline => H2O + delta1-Pyrroline 2-carboxylate; recombinant; pH 8, 25 °C; kcat 4.3 ± 0.4 s^-1, Km(trans-L-3-Hydroxyproline) 0.015 ± 0.003 M, kcat/Km(trans-L-3-Hydroxyproline) 280 M^-1 s^-1
Bacillus thuringiensis: trans-L-3-hydroxyproline dehydratase (EC 4.2.1.77), prdF (Q6HMS9). Source: Prediction and characterization of enzymatic activities guided by sequence similarity and genome neighborhood networks (PMID 24980702).
  - trans-L-3-Hydroxyproline => delta1-Pyrroline 2-carboxylate + H2O; recombinant; pH 8, 25 °C; Km(trans-L-3-Hydroxyproline) 0.0075 ± 0.003 M, kcat/Km(trans-L-3-Hydroxyproline) 3100 M^-1 s^-1, kcat 23 ± 5 s^-1
Brucella suis biovar 1: trans-L-3-hydroxyproline dehydratase (EC 4.2.1.77), BR0337 (Q8G2I3). Source: Prediction and characterization of enzymatic activities guided by sequence similarity and genome neighborhood networks (PMID 24980702).
  - trans-L-3-Hydroxyproline => delta1-Pyrroline 2-carboxylate + H2O; recombinant; pH 8, 25 °C; Km(trans-L-3-Hydroxyproline) 0.0051 ± 0.002 M, kcat 17 ± 2 s^-1, kcat/Km(trans-L-3-Hydroxyproline) 3300 M^-1 s^-1
Burkholderia ambifaria: trans-L-3-hydroxyproline dehydratase (EC 4.2.1.77), Bamb_3769 (Q0B950). Source: Prediction and characterization of enzymatic activities guided by sequence similarity and genome neighborhood networks (PMID 24980702).
  - trans-L-3-Hydroxyproline => delta1-Pyrroline 2-carboxylate + H2O; recombinant; pH 8, 25 °C; Km(trans-L-3-Hydroxyproline) 0.013 ± 0.003 M, kcat 43 ± 4 s^-1, kcat/Km(trans-L-3-Hydroxyproline) 3400 M^-1 s^-1
Burkholderia thailandensis: trans-L-3-hydroxyproline dehydratase (EC 4.2.1.77), BTH_II2067 (Q2T3J4). Source: Prediction and characterization of enzymatic activities guided by sequence similarity and genome neighborhood networks (PMID 24980702).
  - trans-L-3-Hydroxyproline => H2O + delta1-Pyrroline 2-carboxylate; recombinant; pH 8, 25 °C; Km(trans-L-3-Hydroxyproline) 0.026 ± 0.009 M, kcat 17 ± 3 s^-1, kcat/Km(trans-L-3-Hydroxyproline) 660 M^-1 s^-1
Labrenzia aggregata: trans-L-3-hydroxyproline dehydratase (EC 4.2.1.77), SIAM614_28502 (A0NXQ9). Source: Prediction and characterization of enzymatic activities guided by sequence similarity and genome neighborhood networks (PMID 24980702).
  - trans-L-3-Hydroxyproline => H2O + delta1-Pyrroline 2-carboxylate; recombinant; pH 8, 25 °C; kcat/Km(trans-L-3-Hydroxyproline) 1900 M^-1 s^-1, kcat 15 ± 0.9 s^-1, Km(trans-L-3-Hydroxyproline) 0.0078 ± 0.001 M
Rhizobium meliloti: trans-L-3-hydroxyproline dehydratase (EC 4.2.1.77), RB0260 (Q92WR9). Source: Prediction and characterization of enzymatic activities guided by sequence similarity and genome neighborhood networks (PMID 24980702).
  - trans-L-3-Hydroxyproline => H2O + delta1-Pyrroline 2-carboxylate; recombinant; pH 8, 25 °C; Km(trans-L-3-Hydroxyproline) 0.0038 ± 0.0004 M, kcat/Km(trans-L-3-Hydroxyproline) 2100 M^-1 s^-1, kcat 7.9 ± 0.2 s^-1
Shewanella pealeana: trans-L-3-hydroxyproline dehydratase (EC 4.2.1.77), Spea_1705 (A8H392). Source: Prediction and characterization of enzymatic activities guided by sequence similarity and genome neighborhood networks (PMID 24980702).
  - trans-L-3-Hydroxyproline => delta1-Pyrroline 2-carboxylate + H2O; recombinant; pH 8, 25 °C; kcat 0.15 ± 0.03 s^-1
Shewanella woodyi: trans-L-3-hydroxyproline dehydratase (EC 4.2.1.77), Swoo_2821 (B1KJ76). Source: Prediction and characterization of enzymatic activities guided by sequence similarity and genome neighborhood networks (PMID 24980702).
  - trans-L-3-Hydroxyproline => delta1-Pyrroline 2-carboxylate + H2O; recombinant; pH 8, 25 °C; kcat/Km(trans-L-3-Hydroxyproline) 600 M^-1 s^-1, Km(trans-L-3-Hydroxyproline) 0.0067 ± 0.002 M, kcat 4.1 ± 0.4 s^-1